Possible Homo sapiens genes, matched automatically to the figure's text: DROSHA, DGCR8, AAA3, CCR4, PAN2, EIF6

Caption: Biogenesis and function of microRNAs. RNA polymerase 2/3 binds to the promoter region of specific DNA sequence and forms a hair pin structure of the pri-miRNA. DGCR8 (Pasha) associates with protein Drosha which process pri-miRNA to pre-miRNA (by cleaving nucleotides from hair pin). Pre-miRNA is exported into cytoplasm with shuttle protein exportin. In mammals, the pre-miRNA is loaded onto a multiprotein complex consisting minimally of Dicer, Tar RNA Binding Protein (TRBP), and Ago2. The RNase III enzyme Dicer processes the precursor by cleaving the stem loop to produce the mature miRNA (canonical pathway) [–]. The precursor can be loaded directly onto Ago2 protein, and this Argonaute cleaves the precursor RNA of this miRNA []. The 5′ nucleotide of the miRNA guide strand, especially 5′ U, functions as an additive anchor and helps Ago proteins to load mismatch-containing miRNA/miRNA duplexes []. Of the two strands the guide strand is integrated with RISC forming miRNA-RISC complex, and other strand is degraded [–]. RISC is involved in inhibition of translation initiation, inhibition of translation elongation, or mRNA deadenylation [–].
Paper: Regulation of Breast Cancer and Bone Metastasis by MicroRNAs. S. Vimalraj, et al. Dis Markers. 2013;35(5):369-387. PMC3809754, F1
Pathway figure: Biogenesis and function of microRNAs
